Caption: Without incubation, the reaction goes through three simultaneous pathways, which leads to the formation of a mixture of nanoparticles including solid Au stars, Au hollow spheres, hollow Ag–Au stars, and solid Au stars with spherical/cubic AgCl cores. With 10 min of incubation, the reaction goes through a single pathway, leading to the formation of SHAANs.
Paper: Surfactant-free Synthesis of Spiky Hollow Ag–Au Nanostars with Chemically Exposed Surfaces for Enhanced Catalysis and Single-Particle SERS. Ziwei Ye, et al. JACS Au. 2022 Jan 24;2(1):178-187. PMC8791058, SF1
Pathway figure: The Formation of SHAANs with 10 min of Incubation Time Compared with When a 0 min of Incubation Is Used
